Koduru2022 - Lactobacillus fermentum ATCC 14931 (BioModels MODEL2210190004): Alternate carbon metabolism
Organism: Limosilactobacillus fermentum ATCC 14931
42 reactions and 32 genes.

1. N-acetylmuramoyl-L-alanine amidase, EC 3.5.1.28
   N-Acetyl-D-muramoyl-L-alanine + H2O → N-Acetyl-D-muramoate + L-Alanine  (cytoplasm)
   Genes: COBRAProtein90

2. Dihydroxyacetone phosphotransferase, EC 2.7.1.121
   Dihydroxyacetone + Phosphoenolpyruvate → Dihydroxyacetone phosphate + Pyruvate  (cytoplasm)
   Genes: (COBRAProtein48 and COBRAProtein47) or (COBRAProtein48 and COBRAProtein47)

3. L xylulose 1 phosphate glycolaldehyde lyase glycerone phosphate forming, EC 4.1.2.19
   Xylulose 1-phosphate ⇌ Dihydroxyacetone phosphate + Glycolaldehyde + 3 H+  (cytoplasm)
   Genes: COBRAProtein412

4. deoxyribose-phosphate aldolase, EC 4.1.2.4
   2-Deoxy-D-ribose 5-phosphate → Acetaldehyde + Glyceraldehyde 3-phosphate  (cytoplasm)
   Genes: COBRAProtein193

5. glucosamine-1-phosphate N-acetyltransferase, EC 2.3.1.157
   Acetyl-CoA + D-Glucosamine 1-phosphate → N-Acetyl-D-glucosamine 1-phosphate + CoA + H+  (cytoplasm)
   Genes: COBRAProtein219

6. UDP-N-acetylglucosamine diphosphorylase, EC 2.7.7.23
   N-Acetyl-D-glucosamine 1-phosphate + H+ + UTP → Diphosphate + UDP-N-acetyl-D-glucosamine  (cytoplasm)
   Genes: COBRAProtein219

7. UDP-N-acetylglucosamine 2-epimerase, EC 5.1.3.14
   UDP-N-acetyl-D-glucosamine ⇌ UDP-N-acetyl-D-mannosamine  (cytoplasm)
   Genes: COBRAProtein495

8. UDP N acetyl D glucosamine 4 epimerase, EC 5.1.3.7
   UDP-N-acetyl-D-glucosamine ⇌ UDP-N-acetyl-D-galactosamine  (cytoplasm)
   Genes: COBRAProtein495

9. a-galactosidase (melibiose), EC 3.2.1.22
   H2O + Melibiose → D-Galactose + D-Glucose  (cytoplasm)
   Genes: COBRAProtein229

10. aldose 1-epimerase, EC 5.1.3.3
   D-Galactose ⇌ alpha-D galactose  (cytoplasm)
   Genes: COBRAProtein227 or COBRAProtein228

11. galactokinase, EC 2.7.1.6
   alpha-D galactose + ATP → ADP + alpha-D-Galactose 1-phosphate + H+  (cytoplasm)
   Genes: COBRAProtein226

12. galactose-1-phosphate uridylyltransferase, EC 2.7.7.10
   alpha-D-Galactose 1-phosphate + H+ + UTP ⇌ Diphosphate + UDPgalactose  (cytoplasm)
   Genes: COBRAProtein230

13. UDPglucose 4-epimerase, EC 5.1.3.2
   UDPglucose ⇌ UDPgalactose  (cytoplasm)
   Genes: COBRAProtein495

14. UDPgalactopyranose mutase, EC 5.4.99.9
   UDPgalactose → UDP-D-galacto-1,4-furanose  (cytoplasm)
   Genes: COBRAProtein496

15. UTP-glucose-1-phosphate uridylyltransferase, EC 2.7.7.9
   D-Glucose 1-phosphate + H+ + UTP ⇌ Diphosphate + UDPglucose  (cytoplasm)
   Genes: COBRAProtein232

16. lactase, EC 3.2.1.23
   H2O + Lactose → D-Galactose + D-Glucose  (cytoplasm)
   Genes: COBRAProtein312 and COBRAProtein313

17. maltose O-acetyltransferase, EC 2.3.1.79
   Acetyl-CoA + Maltose → Acetyl-maltose + CoA  (cytoplasm)
   Genes: COBRAProtein328

18. methionyl aminopeptidase, EC 3.4.11.18
   Gly asp L + H2O ⇌ L-Aspartate + Glycine  (cytoplasm)
   Genes: COBRAProtein336

19. methionyl aminopeptidase, EC 3.4.11.18
   Gly glu L + H2O ⇌ L-Glutamate + Glycine  (cytoplasm)
   Genes: COBRAProtein336

20. phosphoglucosamine mutase, EC 5.4.2.10
   D-Glucosamine 1-phosphate ⇌ D-Glucosamine 6-phosphate  (cytoplasm)
   Genes: COBRAProtein387

21. phosphomannomutase, EC 5.4.2.8
   D-Mannose 1-phosphate ⇌ D-Mannose 6-phosphate  (cytoplasm)
   Genes: COBRAProtein401

22. mannose-6-phosphate isomerase, EC 5.3.1.8
   D-Mannose 6-phosphate ⇌ D-Fructose 6-phosphate  (cytoplasm)
   Genes: COBRAProtein330

23. glutamine-fructose-6-phosphate transaminase, EC 2.6.1.16
   D-Fructose 6-phosphate + L-Glutamine → D-Glucosamine 6-phosphate + L-Glutamate  (cytoplasm)
   Genes: COBRAProtein235

24. Raffinose galactohydrolase, EC 3.2.1.22
   H2O + Raffinose → D-Galactose + Sucrose  (cytoplasm)
   Genes: COBRAProtein229

25. L-iditol 2-dehydrogenase, EC 1.1.1.14
   L-Iditol + NAD+ ⇌ H+ + NADH + L-Sorbose  (cytoplasm)
   Genes: COBRAProtein125

26. D-sorbitol dehydrogenase, EC 1.1.1.14
   NAD+ + D-Sorbitol → D-Fructose + H+ + NADH  (cytoplasm)
   Genes: COBRAProtein125

27. Mannitol dehydrogenase, EC 1.1.1.67
   D-Fructose + H+ + NADH → D-Mannitol + NAD+  (cytoplasm)
   Genes: COBRAProtein125

28. L-sorbitol dehydrogenase (L-sorbose-producing), EC 1.1.1.14
   NAD+ + L-Sorbitol → H+ + NADH + L-Sorbose  (cytoplasm)
   Genes: COBRAProtein125

29. UDP-N-acetylenolpyruvoylglucosamine reductase, EC 1.1.1.158
   H+ + NADPH + UDP-N-acetyl-3-O-(1-carboxyvinyl)-D-glucosamine → NADP+ + UDP-N-acetylmuramate  (cytoplasm)
   Genes: COBRAProtein491

30. L-arabinose isomerase, EC 5.3.1.4
   L-Arabinose ⇌ L-Ribulose  (cytoplasm)
   Genes: COBRAProtein509

31. 2,5-diketo-D-gluconate reductase, EC 1.1.1.274
   2,5-diketo-D-gluconate + H+ + NADPH → 2-Dehydro-L-gulonate + NADP+  (cytoplasm)
   Genes: COBRAProtein512

32. Epimelibiose galactohydrolase, EC 3.2.1.22
   Epimelibiose + H2O → D-Galactose + D-Mannose  (cytoplasm)
   Genes: COBRAProtein229

33. 1-alpha-D-Galactosyl-myo-inositol galactohydrolase, EC 3.2.1.22
   1 alpha D Galactosyl myo inositol + H2O → D-Galactose + myo-Inositol  (cytoplasm)
   Genes: COBRAProtein229

34. Galactosylglycerol galactohydrolase, EC 3.2.1.22
   Galactosylglycerol + H2O → D-Galactose + Glycerol  (cytoplasm)
   Genes: COBRAProtein229

35. D-lactate dehydrogenase, EC 1.1.2.4
   Ferrocytochrome_c + D-Lactate → Ferricytochrome_c + 2 H+ + Pyruvate  (cytoplasm)
   Genes: COBRAProtein318

36. D-lactate dehydrogenase, EC 1.1.2.4
   D-Lactate + Menaquinone 7 → Menaquinol 7 + Pyruvate  (cytoplasm)
   Genes: COBRAProtein318

37. L Arabitol NADP 1 oxidoreductase, EC 1.1.1.21
   L-Arabinose + H+ + NADPH ⇌ L Arabinitol + NADP+  (cytoplasm)
   Genes: COBRAProtein568

38. Dihydroxyacetone kinase, EC 2.7.1.29
   ATP + Dihydroxyacetone → ADP + Dihydroxyacetone phosphate + 2 H+  (cytoplasm)
   Genes: COBRAProtein571

39. Galactitol 1 phosphate NAD oxidoreductase, EC 1.1.1.251
   Galactitol 1-phosphate + NAD+ ⇌ H+ + NADH + D Tagatose 6 phosphate  (cytoplasm)
   Genes: COBRAProtein125

40. xylose isomerase, EC 5.3.1.5
   D-Xylose ⇌ D-Xylulose  (cytoplasm)
   Genes: COBRAProtein223

41. xylulokinase, EC 2.7.1.17
   ATP + D-Xylulose → ADP + H+ + D-Xylulose 5-phosphate  (cytoplasm)
   Genes: COBRAProtein274

42. chitinase, extracellular, EC 3.2.1.14
   Chtn c + 2 H2O → 3 N-Acetyl-D-glucosamine  (extracellular)
   Genes: COBRAProtein578